Relations of Homo sapiens RPL23AP21 in Comparative Toxicogenomics Database, through Pathway Commons

RPL23AP21 is affected by chloropicrin [PMID 26352163].